# teichoic acid D-alanylhydrolase
KEGG reaction R11965

[Equation]
Wall teichoic acid + n H2O <=> Wall teichoic acid + n D-Alanine

[Compounds]
* H2O (C00001, H2O)
* D-Alanine (C00133, C3H7NO2)
* Wall teichoic acid (C21811, (C36H59N4O26P(C2H5O5P)m(C16H29N2O13P)n)l)
* Wall teichoic acid (C21812, (C36H59N4O26P(C2H5O5P)m(C13H24NO12P)n)l)

[Enzymes]
* teichoic acid D-alanine hydrolase (EC 3.1.1.103)
